citreoisocoumarin and bikisocoumarin biosynthesis (MetaCyc pathway)

4 reactions in ModelSEED biochemistry, ordered through shared intermediates.

1. CPD-18209 <=> 2 H2O + CPD-18266
  unnamed reaction, rxn42562
2. H+ + CPD-18266 <=> ACP + SMA93
  unnamed reaction, rxn47496
3. CPD-18240 <=> H2O + CPD-18265
  unnamed reaction, rxn46378
4. 2 H+ + NADH-P-OR-NOP + CPD-18265 <=> ACP + NAD-P-OR-NOP + citreoisocoumarin
  unnamed reaction, rxn45286

Classes: Polyketide Biosynthesis; Metabolic Clusters; Secondary Metabolite Biosynthesis